CUBN
Organism: Homo sapiens
Identifier: O60494
Protein name: Cubilin

Regulation collected from pathway and interaction resources:
LRP2 (Low-density lipoprotein receptor-related protein 2) activates CUBN [HINT, HPRD, SPIKE, Wang; PMID 11595644, 11994745, 16713569]
AR (Androgen receptor) regulates transcription of CUBN [HTRIdb; PMID 20610535]
FOXP3 (Forkhead box protein P3) regulates transcription of CUBN [HTRIdb; PMID 20554955]
PPARA (Peroxisome proliferator-activated receptor alpha) induces transcription of CUBN [ExTRI, NTNU.Curated; PMID 23773363]
YBX3 (Y-box-binding protein 3) represses transcription of CUBN [ExTRI, NTNU.Curated; PMID 20133480]
Binding partners, no direction known: AMN [HINT, IntAct, KEGG; PMID 30523278]; CBLIF [DIP, HINT, HPRD; PMID 20237569, 9572993]; CUBN [DIP, HINT; PMID 20237569, 30523278]

Intercellular roles and location: adhesion, cell adhesion, intracellular, plasma membrane, receptor, transmembrane